YNL108C (SGD:S000005052)
Organism: Saccharomyces cerevisiae S288C
Type: Gene Ontology causal activity model

Annotated activities:
- YNL108C acts in dephosphorylation [direct assay: PMID 23569204]
- YNL108C has phosphatase activity [direct assay: PMID 23569204]
Other statements:
- YNL108C (located in cytoplasm) [high throughput direct assay: PMID 14562095]
- YNL108C (located in nucleus) [high throughput direct assay: PMID 14562095]